Schematic diagram illustrating the occurrence of asthma
IL-4 activates ULK1/Atg9a/Rab9 in asthma, NLRP3 inflammasomes, and Golgi fragmentation by increasing autophagy flux and mitochondrial oxidative stress. Chang Xu, et al. Redox Biol. 2024 May;71(NA). PMC10878789, F10

Schematic diagram illustrating the occurrence of asthma.HDM causes TH1/TH2 response imbalance by affecting lung tissue in humans and mice. IL-4 stimulates epithelial cells and triggers the ULK1/Atg9a/Rab9 signaling pathway, leading to increased inflammation and oxidative stress within these cells, and Golgi apparatus division

Candidate Homo sapiens genes, from OCR of the figure and alias matching: NLRP3, ULK1, ATG9A
